Relations of Homo sapiens L-homocarnosine in Recon X, through Pathway Commons
Pathway Commons derived these pairs by rule from the database's reactions. Any PMIDs belong to those reactions, and may not test the pair.

L-homocarnosine is produced from 4-Aminobutanoate [PMID 448355, 487087]; L-histidine [PMID 448355, 487087].
L-homocarnosine is used to produce 4-Aminobutanoate [PMID 2334521, 4026801]; L-histidine [PMID 2334521, 4026801].